FTL mutation
KEGG variant 2512v1, Homo sapiens
Type: Gain of function
Gene: FTL  ferritin light chain

[Variations]
  mutations; OmimVar: 134790

[Networks]
  Ferroptosis (nt06525)

[Diseases]
  Neurodegeneration with brain iron accumulation (H00833)

[References]
  Cozzi A et al. Pathogenic mechanism and modeling of neuroferritinopathy. Cell Mol Life Sci 78:3355-3367 (2021) doi:10.1007/s00018-020-03747-w
  Cozzi A et al. Stem Cell Modeling of Neuroferritinopathy Reveals Iron as a Determinant of Senescence and Ferroptosis during Neuronal Aging. Stem Cell Reports 13:832-846 (2019) doi:10.1016/j.stemcr.2019.09.002
  Cremonesi L et al. Case report: a subject with a mutation in the ATG start codon of L-ferritin has no haematological or neurological symptoms. J Med Genet 41:e81 (2004) doi:10.1136/jmg.2003.011718
